Caption: Intracellular metabolite analysis for B. subtilis WB and B. subtilis Δspo growing on xylose. The metabolite concentrations for glycolysis, PPP, TCA cycle, and glutamate derived amino acids are given for B. subtilis Δspo (PPP) and B. subtilis WB (WB). Cultivations were carried out in triplicates. The bar graphs represent the mean. The error bar indicates the standard deviation. 2OG, 2-oxoglutarate; DHAP, dihydroxyacetone phosphate; F6P, fructose-6-phosphate; FBP, fructose-bisphosphate; G6P, glucose-6-phosphate; GAP, D-glyceraldehyde 3-phosphate; R5P, ribose-5-phosphate; S7P, sedoheptulose-7-phosphate.
Paper: Comparison of Isomerase and Weimberg Pathway for γ-PGA Production From Xylose by Engineered Bacillus subtilis. Birthe Halmschlag, et al. Front Bioeng Biotechnol. 2019;7:476. PMC6985040, F3
Pathway figure: Intracellular metabolite analysis for B
